ModelSEED biochemistry: compounds

9alpha-Fluoro-16alpha-hydroxyhydrocortisone (cpd10337): formula C21H29FO6, charge 0, mass 396.0; SMILES C[C@]12CCC(=O)C=C1CC[C@H]1[C@@H]3C[C@@H](O)[C@](O)(C(=O)CO)[C@@]3(C)C[C@H](O)[C@@]12F; InChIKey SXQQMCLQCSKJNC-OBYCQNJPSA-N; synonyms 9alpha-Fluoro-11beta,16alpha,17alpha,21-tetrahydroxypregn-4-ene- 3,20-dione; 9alpha-Fluoro-11beta,16alpha,17alpha,21-tetrahydroxypregn-4-ene-3,20-dione; KEGG C14638
2-Indanone oxime (cpd10338): formula C9H9NO, charge 0, mass 147.0; SMILES ON=C1Cc2ccccc2C1; InChIKey UJLFLOAXKVGYIA-UHFFFAOYSA-N; synonyms 1,3-Dihydro-2H-inden-2-one oxime; KEGG C14639
Estradiol cypionate (cpd10339): formula C26H36O3, charge 0, mass 396.0; SMILES C[C@]12CC[C@@H]3c4ccc(O)cc4CC[C@H]3[C@@H]1CC[C@@H]2OC(=O)CCC1CCCC1; InChIKey UOACKFBJUYNSLK-XRKIENNPSA-N; synonyms Estradiol 17beta-cyclopentylpropionate; KEGG C14640
Melengestrol acetate (cpd10341): formula C25H32O4, charge 0, mass 396.0; SMILES C=C1C[C@H]2[C@@H]3C=C(C)C4=CC(=O)CC[C@]4(C)[C@H]3CC[C@]2(C)[C@@]1(OC(C)=O)C(C)=O; InChIKey UDKABVSQKJNZBH-DWNQPYOZSA-N; synonyms 17-Hydroxy-6-methyl-16-methylenepregna-4,6-diene-3,20-dione acetate; 17alpha-Acetoxy-6-methyl-16-methylenepregna-4,6-diene-3,20-dione; KEGG C14642
Medrysone (cpd10342): formula C22H32O3, charge 0, mass 344.0; SMILES CC(=O)[C@H]1CC[C@H]2[C@@H]3C[C@H](C)C4=CC(=O)CC[C@]4(C)[C@H]3[C@@H](O)C[C@]12C; InChIKey GZENKSODFLBBHQ-ILSZZQPISA-N; synonyms 11beta-Hydroxy-6alpha-methylpregn-4-ene-3,20-dione; KEGG C14643
4-Bromophenylthiourea (cpd10343): formula C7H7BrN2S, charge 0, mass 231.0; SMILES NC(=S)Nc1ccc(Br)cc1; InChIKey MRVQULNOKCOGHC-UHFFFAOYSA-N; synonyms N-p-Bromophenylthiourea; KEGG C14644
Estradiol-17-phenylpropionate (cpd10344): formula C27H32O3, charge 0, mass 404.0; SMILES C[C@]12CC[C@@H]3c4ccc(O)cc4CC[C@H]3[C@@H]1CC[C@@H]2OC(=O)CCc1ccccc1; InChIKey LQWSQQKTZLDGME-RYIFMDQWSA-N; synonyms Estra-1,3,5(10)-triene-3,17beta-diol 17-benzenepropionate; KEGG C14645
11-Dehydroprogesterone (cpd10345): formula C21H28O2, charge 0, mass 312.0; SMILES CC(=O)[C@H]1CC[C@H]2[C@@H]3CC=C4CC(=O)CC[C@]4(C)[C@H]3C=C[C@]12C; InChIKey PGEWERNICMXZBZ-LEKSSAKUSA-N; synonyms Pregna-4,11-diene-3,20-dione; KEGG C14646
Braxoron (cpd10346): formula C21H27BrO3, charge 0, mass 407.0; SMILES CC(=O)[C@H]1CC[C@H]2[C@@H]3CC=C4CC(=O)CC[C@]4(C)[C@@]3(Br)C(=O)C[C@]12C; InChIKey WZXQPUKUHRRSBB-GHMDXEKNSA-N; synonyms 9alpha-Bromo-11-oxoprogesterone; 9alpha-Bromopregn-4-ene-3,11,20-trione; KEGG C14647
6alpha-Chloro-17-acetoxyprogesterone (cpd10347): formula C23H31ClO4, charge 0, mass 406.0; SMILES CC(=O)O[C@]1(C(C)=O)CC[C@H]2[C@@H]3C[C@H](Cl)C4=CC(=O)CC[C@]4(C)[C@H]3CC[C@@]21C; InChIKey DCVGANSDLNPXGO-WXLIAARGSA-N; synonyms 6alpha-Chloro-17-hydroxypregn-4-ene-3,20-dione acetate; KEGG C14648
15alpha-Hydroxytestosterone (cpd10348): formula C19H28O3, charge 0, mass 304.0; SMILES C[C@]12CCC(=O)C=C1CCC1C2CC[C@@]2(C)C1[C@@H](O)C[C@@H]2O; InChIKey KYGUQDTWUBBBSD-KHRDBAEHSA-N; synonyms 15-alpha-hydroxytestosterone; 15alpha,17beta-Dihydroxyandrost-4-en-3-one; KEGG C14649; MetaCyc CPD-11588
6-Dehydroestrone (cpd10349): formula C18H20O2, charge 0, mass 268.0; SMILES C[C@]12CC[C@@H]3c4ccc(O)cc4C=C[C@H]3[C@@H]1CCC2=O; InChIKey WTRRIQCGCGCMQA-CBZIJGRNSA-N; synonyms 3-Hydroxyestra-1,3,5(10),6-tetraen-17-one; KEGG C14650
16,17-Epoxydeoxycorticosterone acetate (cpd10350): formula C23H30O5, charge 0, mass 386.0; SMILES CC(=O)OCC(=O)[C@@]12O[C@@H]1C[C@H]1[C@@H]3CC=C4CC(=O)CC[C@]4(C)[C@H]3CC[C@@]12C; InChIKey UBDABRGPMGAFJC-UIHBBMEUSA-N; synonyms 16alpha,17alpha-Epoxy-3,20-dioxopregn-4-en-21-yl acetate; KEGG C14651
17alpha-Ethynylestr-5(10)-ene-3alpha,17beta-diol (cpd10351): formula C20H28O2, charge 0, mass 300.0; SMILES C#C[C@]1(O)CC[C@H]2[C@@H]3CCC4=C(CC[C@@H](O)C4)[C@H]3CC[C@@]21C; InChIKey XSQAQKNJHGGMRV-KXMHTTHWSA-N; synonyms 19-Nor-17alpha-pregn-5(10)-en-20-yne-3alpha,17beta-diol; KEGG C14652
Descinolone acetonide (cpd10352): formula C24H31FO5, charge 0, mass 418.0; SMILES CC(=O)[C@@]12OC(C)(C)O[C@@H]1C[C@H]1[C@@H]3CC=C4CC(=O)C=C[C@]4(C)[C@@]3(F)[C@@H](O)C[C@@]12C; InChIKey YAIQULINTAQPAS-PIQRJGQMSA-N; synonyms 21-Deoxytriamcinoline acetonide; KEGG C14653
12alpha-Hydroxyprogesterone (cpd10353): formula C21H30O3, charge 0, mass 330.0; SMILES CC(=O)[C@H]1CC[C@H]2[C@@H]3CC=C4CC(=O)CC[C@]4(C)[C@H]3C[C@H](O)[C@]12C; InChIKey YLCNPFZHMPMNKZ-GCOKGBOCSA-N; synonyms 12alpha-Hydroxy-4-pregnene-3,20-dione; KEGG C14654
17,17-Dimethyl-18-norandrosta-4,13-dien-3-one (cpd10354): formula C20H28O, charge 0, mass 284.0; SMILES CC1(C)CCC2=C1CC[C@H]1[C@H]2CC=C2CC(=O)CC[C@@]21C; InChIKey FYWCOGILOWLBKW-QSFXBCCZSA-N; KEGG C14655
3-Hydroxy-2-acetamidofluorene (cpd10355): formula C15H13NO2, charge 0, mass 239.0; SMILES CC(=O)Nc1cc2c(cc1O)-c1ccccc1C2; InChIKey MNPABTKJCQDDNY-UHFFFAOYSA-N; synonyms N-(3-Hydroxy-2-fluorenyl)acetamide; KEGG C14656
2,3-Diphenylindone (cpd10356): formula C21H14O, charge 0, mass 282.0; SMILES O=C1C(c2ccccc2)=C(c2ccccc2)c2ccccc21; InChIKey POVRXYLNLVVNGW-UHFFFAOYSA-N; synonyms 2,3-Diphenyl-1-indanone; 2,3-Diphenyl-1H-inden-1-one; KEGG C14657
Pregnenolone acetate (cpd10357): formula C23H34O3, charge 0, mass 358.0; SMILES CC(=O)O[C@H]1CC[C@@]2(C)C(=CC[C@H]3[C@@H]4CC[C@H](C(C)=O)[C@@]4(C)CC[C@@H]32)C1; InChIKey CRRKVZVYZQXICQ-RJJCNJEVSA-N; synonyms 3beta-Hydroxypregn-5-en-20-one acetate; KEGG C14658
Carbestrol (cpd10358): formula C17H21O3, charge -1, mass 273.0; SMILES CCC1=C(c2ccc(OC)cc2)CCC(C(=O)[O-])C1C; InChIKey VJKVHUZOVAWKEB-UHFFFAOYSA-M; synonyms 3-Ethyl-4-(p-methoxyphenyl)-2-methyl-3-cyclohexene-1-carboxylic acid; KEGG C14660
17alpha-Ethyl-17beta-estradiol 3-methyl ether (cpd10359): formula C21H30O2, charge 0, mass 314.0; SMILES CC[C@]1(O)CC[C@H]2[C@@H]3CCc4cc(OC)ccc4[C@H]3CC[C@@]21C; InChIKey NVYBDSYHTNOJSQ-MJCUULBUSA-N; synonyms 3-Methoxy-19-nor-17alpha-pregna-1,3,5(10)-trien-17beta-ol; KEGG C14661
(E)-4-Nitrostilbene (cpd10360): formula C14H11NO2, charge 0, mass 225.0; SMILES O=[N+]([O-])c1ccc(/C=C/c2ccccc2)cc1; InChIKey ZISCOWXWCHUSMH-VOTSOKGWSA-N; synonyms trans-p-Nitrostilbene; KEGG C14662
Testosterone isocaproate (cpd10361): formula C25H38O3, charge 0, mass 386.0; SMILES CC(C)CCC(=O)O[C@H]1CC[C@H]2[C@@H]3CC=C4CC(=O)CC[C@]4(C)[C@H]3CC[C@]12C; InChIKey RAMGWQUBNJGUGG-BKWLFHPQSA-N; synonyms 17beta-Hydroxyandrost-4-ene-3-one 4-methylvalerate; KEGG C14663
11beta,16alpha,17alpha,21-Tetrahydroxy-9alpha-fluoropregn-4-ene- 3,20-dione 16,17-acetonide (cpd10362): formula C24H33FO6, charge 0, mass 436.0; SMILES CC1(C)O[C@@H]2C[C@H]3[C@@H]4CC=C5CC(=O)CC[C@]5(C)[C@@]4(F)[C@@H](O)C[C@]3(C)[C@]2(C(=O)CO)O1; InChIKey NPTAHCIDXXHLPA-JNQJZLCISA-N; synonyms 11beta,16alpha,17alpha,21-Tetrahydroxy-9alpha-fluoropregn-4-ene-3,20-dione 16,17-acetonide; KEGG C14664
Oranabol (cpd10363): formula C20H30O3, charge 0, mass 317.0; SMILES C[C@]12CCC(=O)C(O)=C1CC[C@@H]1[C@@H]2CC[C@@]2(C)[C@H]1CC[C@]2(C)O; InChIKey RXXBBHGCAXVBES-XMUHMHRVSA-N; synonyms 4,17beta-Dihydroxy-17alpha-methylandrost-4-en-3-one; 4-Hydroxy-17alpha-methyltestosterone; Oxymesterone; KEGG C14665
4-Methoxydibenzyl (cpd10364): formula C15H16O, charge 0, mass 212.0; SMILES COc1ccc(CCc2ccccc2)cc1; InChIKey AFPZIAQJQAQDAQ-UHFFFAOYSA-N; synonyms 1-(4-Methoxyphenyl)-2-phenylethane; 1-Methoxy-4-(2-phenylethyl)benzene; KEGG C14666
Testosterone phenylpropionate (cpd10365): formula C28H36O3, charge 0, mass 420.0; SMILES C[C@]12CC[C@H]3[C@@H](CC=C4CC(=O)CC[C@@]43C)[C@@H]1CC[C@@H]2OC(=O)CCc1ccccc1; InChIKey KANYKVNYJLGYFH-FEZCWRLCSA-N; synonyms 17beta-Hydroxyandrost-4-en-3-one 3-phenylpropionate; KEGG C14667
Cortancyl (cpd10366): formula C23H28O6, charge 0, mass 400.0; SMILES CC(=O)OCC(=O)[C@@]1(O)CC[C@H]2[C@@H]3CC=C4CC(=O)C=C[C@]4(C)[C@H]3C(=O)C[C@@]21C; InChIKey XUYJLEMQGKZGNQ-RFZYENFJSA-N; synonyms 21-Acetoxy-17alpha-hydroxypregna-1,4-diene-3,11,20-trione; Prednisone 21-acetate; KEGG C14668
11beta-Hydroxy-12alpha-bromoprogesterone (cpd10367): formula C21H29BrO3, charge 0, mass 409.0; SMILES CC(=O)[C@H]1CC[C@H]2[C@@H]3CC=C4CC(=O)CC[C@]4(C)[C@H]3[C@@H](O)[C@H](Br)[C@]12C; InChIKey CLVOUHNOFYSGHZ-YRCLAMMRSA-N; synonyms 12alpha-Bromo-11beta-hydroxypregn-4-ene-3,20-dione; KEGG C14669
10beta-Hydroxynorethindrone (cpd10368): formula C20H26O3, charge 0, mass 314.0; SMILES C#C[C@]1(O)CC[C@H]2[C@@H]3CC=C4CC(=O)CC[C@]4(O)[C@H]3CC[C@@]21C; InChIKey FAQALWUTZXNMRR-RPZLJYRGSA-N; synonyms 17-Ethynyl-10-hydroxy-19-nortestosterone; 17alpha-Ethinyl-10beta,17beta-dihydroxy-4-estren-3-one; KEGG C14670
11-Ketoandrosterone (cpd10369): formula C19H28O3, charge 0, mass 304.0; SMILES C[C@]12CC[C@@H](O)C[C@@H]1CC[C@@H]1[C@@H]2C(=O)C[C@]2(C)C(=O)CC[C@@H]12; InChIKey IUNYGQONJQTULL-UFTZPVOZSA-N; synonyms 3alpha-Hydroxy-5alpha-androstane-11,17-dione; KEGG C14671
p-Chlorobenzhydrol (cpd10370): formula C13H11ClO, charge 0, mass 218.0; SMILES OC(c1ccccc1)c1ccc(Cl)cc1; InChIKey AJYOOHCNOXWTKJ-UHFFFAOYSA-N; synonyms (4-Chlorophenyl)phenylmethanol; KEGG C14672
7-Dehydrocholesterol benzoate (cpd10371): formula C34H48O2, charge 0, mass 488.0; SMILES CC(C)CCC[C@@H](C)[C@H]1CC[C@H]2C3=CC=C4C[C@@H](OC(=O)c5ccccc5)CC[C@]4(C)[C@H]3CC[C@]12C; InChIKey IHOQNBAZWVTKFK-BVBBTSNESA-N; synonyms Cholesta-5,7-dien-3beta-ol benzoate; KEGG C14673
16alpha,17alpha-Dihydroxyprogesterone acetophenide (cpd10372): formula C29H36O4, charge 0, mass 448.0; SMILES CC(=O)[C@@]12OC(C)(c3ccccc3)O[C@@H]1C[C@H]1[C@@H]3CC=C4CC(=O)CC[C@]4(C)[C@H]3CC[C@@]12C; InChIKey RDTZJWYGGFSECH-BXXPAUNWSA-N; KEGG C14674
Corticosterone 21-acetate (cpd10373): formula C23H32O5, charge 0, mass 388.0; SMILES CC(=O)OCC(=O)[C@H]1CC[C@H]2[C@@H]3CC=C4CC(=O)CC[C@]4(C)[C@H]3[C@@H](O)C[C@]12C; InChIKey SKLZARIBUVMMQC-ZWFCQKKLSA-N; synonyms 11beta,21-Dihydroxypregn-4-ene-3,20-dione 21-acetate; KEGG C14675
4-Chloroprogesterone (cpd10374): formula C21H29ClO2, charge 0, mass 348.0; SMILES CC(=O)[C@H]1CC[C@H]2[C@@H]3CCC4=C(Cl)C(=O)CC[C@]4(C)[C@H]3CC[C@]12C; InChIKey MSWUPHPHYAFBLX-QCGOMIHKSA-N; synonyms 4-Chloropregn-4-ene-3,20-dione; KEGG C14676
delta1-Progesterone (cpd10375): formula C21H28O2, charge 0, mass 312.0; SMILES CC(=O)[C@H]1CC[C@H]2[C@@H]3CC=C4CC(=O)C=C[C@]4(C)[C@H]3CC[C@]12C; InChIKey PHHNJJUIDIXUHN-LEKSSAKUSA-N; synonyms 1-Dehydroprogesterone; Pregna-1,4-diene-3,20-dione; KEGG C14677
5-Hydroxy-2-acetamidofluorene (cpd10376): formula C15H13NO2, charge 0, mass 239.0; SMILES CC(=O)Nc1ccc2c(c1)Cc1cccc(O)c1-2; InChIKey LAMHNIXDQRUHBE-UHFFFAOYSA-N; synonyms N-(5-Hydroxy-2-fluorenyl)acetamide; KEGG C14678
p-Methoxystilbene (cpd10377): formula C15H14O, charge 0, mass 210.0; SMILES COc1ccc(/C=C/c2ccccc2)cc1; InChIKey XWYXLYCDZKRCAD-BQYQJAHWSA-N; synonyms 1-(p-Methoxyphenyl)-2-phenylethene; KEGG C14679
5beta-Pregnane-3alpha,17alpha,20alpha-triol (cpd10378): formula C21H36O3, charge 0, mass 336.0; SMILES C[C@H](O)[C@@]1(O)CC[C@H]2[C@@H]3CC[C@@H]4C[C@H](O)CC[C@]4(C)[C@H]3CC[C@@]21C; InChIKey SCPADBBISMMJAW-UHHUKTEYSA-N; KEGG C14680
16alpha,17alpha-Epoxyprogesterone (cpd10379): formula C21H28O3, charge 0, mass 328.0; SMILES CC(=O)[C@@]12O[C@@H]1C[C@H]1[C@@H]3CC=C4CC(=O)CC[C@]4(C)[C@H]3CC[C@@]12C; InChIKey PXGUKCQDAZMJCO-SRWWVFQWSA-N; synonyms 16-alpha,17-Epoxypregn-4-ene-3,20-dione; KEGG C14681
3-Methoxyestra-2,5(10)-dien-17beta-ol (cpd10380): formula C19H28O2, charge 0, mass 288.0; SMILES COC1=CCC2=C(CC[C@@H]3[C@@H]2CC[C@]2(C)[C@@H](O)CC[C@@H]32)C1; InChIKey XFFZLECPCHQJIR-GFEQUFNTSA-N; KEGG C14682
11beta-Hydroxy-17alpha-methyltestosterone (cpd10381): formula C20H30O3, charge 0, mass 318.0; SMILES C[C@]12CCC(=O)C=C1CC[C@@H]1[C@@H]2[C@@H](O)C[C@@]2(C)[C@H]1CC[C@]2(C)O; InChIKey UBIBSXMTVJAYTQ-OWLVHUDESA-N; synonyms 11beta,17beta-Dihydroxy-17-methylandrost-4-en-3-one; KEGG C14683
4,9(11)-Androstadien-17alpha-methyl-17beta-ol-3-one (cpd10382): formula C20H28O2, charge 0, mass 300.0; SMILES C[C@]12CCC(=O)C=C1CC[C@@H]1C2=CC[C@@]2(C)[C@H]1CC[C@]2(C)O; InChIKey BFMZZSBHQOCQFQ-HTDHLNIYSA-N; synonyms 17beta-Hydroxy-17-methylandrosta-4,9(11)-dien-3-one; KEGG C14684
Dibenzyl (cpd10383): formula C14H14, charge 0, mass 182.0; SMILES c1ccc(CCc2ccccc2)cc1; InChIKey QWUWMCYKGHVNAV-UHFFFAOYSA-N; synonyms 1,2-Dihydrostilbene; 1,2-Diphenylethane; KEGG C14685